A KEGG ortholog group

## Functional classification
KEGG Orthology (KO) > Brite Hierarchies > Protein families: signaling and cellular processes > Transporters
Transporters > ABC transporters, prokaryotic type > Saccharide, polyol, and lipid transporters > Alpha-galactoside transporter

The ortholog described above: alpha-galactoside transport system ATP-binding protein
KEGG ortholog K25099
Symbol: agpD

## Cross-references
COG: COG4172
TC: 3.A.1.5.7

## References
Gage DJ and Long SR. alpha-Galactoside uptake in Rhizobium meliloti: isolation and characterization of agpA, a gene encoding a periplasmic binding protein required for melibiose and raffinose utilization. J Bacteriol 180:5739-48 (1998) PMID:9791127
